Relations of Homo sapiens RIPOR3-AS1 in Comparative Toxicogenomics Database, through Pathway Commons

RIPOR3-AS1 is affected by cadmium atom [PMID 36602393].